lypc (ZFIN:ZDB-GENE-131127-361)
GO-CAM causal activity model. Organism: Danio rerio.

Annotated activities:
- lypc acts causally upstream of or within circadian rhythm [direct assay: PMID 26278158]